iLB1027_lipid: Metabolism of other amino acids: Glutathione metabolism
Organism: Phaeodactylum tricornutum CCAP 1055/1
9 reactions and 5 genes.

1. Glutathione-disulfide reductase, chloroplast (GDRh), EC 1.8.1.7
   Oxidized glutathione + H+ + Nicotinamide adenine dinucleotide - reduced -> 2 Reduced glutathione + Nicotinamide adenine dinucleotide  (chloroplast)
   Genes: Gsr_2 [PHATRDRAFT_35819]

2. Glutathione-disulfide reductase, mitochondria (GDRm), EC 1.8.1.7
   Oxidized glutathione + H+ + Nicotinamide adenine dinucleotide - reduced -> 2 Reduced glutathione + Nicotinamide adenine dinucleotide  (mitochondria)
   Genes: Gsr_2 [PHATRDRAFT_35819]

3. Glutathione-disulfide reductase (NADP), chloroplast (GDR_nadp_h), EC 1.8.1.7
   Oxidized glutathione + H+ + Nicotinamide adenine dinucleotide phosphate - reduced -> 2 Reduced glutathione + Nicotinamide adenine dinucleotide phosphate  (chloroplast)
   Genes: Gsr_2 [PHATRDRAFT_35819]

4. Glutathione oxidoreductase (GTHOm), EC 1.8.1.7
   Oxidized glutathione + H+ + Nicotinamide adenine dinucleotide phosphate - reduced -> 2 Reduced glutathione + Nicotinamide adenine dinucleotide phosphate  (mitochondria)
   Genes: Gsr_2 [PHATRDRAFT_35819]

5. Glutamate---cysteine ligase (GCL), EC 6.3.2.2
   ATP + L-Cysteine + L-Glutamate -> ADP + Gamma-L-Glutamyl-L-cysteine + H+ + Phosphate  (chloroplast)
   Genes: PHATRDRAFT_27240

6. Glutathione synthase (GTHS_h), EC 6.3.2.3
   ATP + Gamma-L-Glutamyl-L-cysteine + Glycine -> ADP + Reduced glutathione + H+ + Phosphate  (chloroplast)
   Genes: PHATRDRAFT_25876

7. Glutathione-disulfide reductase (GDR), EC 1.8.1.7
   Oxidized glutathione + H+ + Nicotinamide adenine dinucleotide - reduced -> 2 Reduced glutathione + Nicotinamide adenine dinucleotide  (cytosol)
   Genes: Gsr_2 [PHATRDRAFT_35819]

8. Glutathione peridoxase (GTHPi), EC 1.11.1.9
   2 Reduced glutathione + Hydrogen peroxide -> Oxidized glutathione + 2 H2O  (cytosol)
   Genes: PHATRDRAFT_50084 or PHATRDRAFT_13005

9. Glutathione oxidoreductase (GTHOr), EC 1.8.1.7
   Oxidized glutathione + H+ + Nicotinamide adenine dinucleotide phosphate - reduced -> 2 Reduced glutathione + Nicotinamide adenine dinucleotide phosphate  (cytosol)
   Genes: Gsr_2 [PHATRDRAFT_35819]